Reaction: H2O + Naringenin 7-O-beta-D-glucoside <-> beta-D-Glucose + Naringenin (SABIO-RK)
MetaNetX Reaction: MNXR131250

Homo sapiens: beta-glucosidase (EC 3.2.1.21), GBA3 (Q9H227). Source: Functional expression of human liver cytosolic b-glucosidase in Pichia pastoris (PMID 11784319).
  H2O + Naringenin 7-O-beta-D-glucoside => Naringenin + beta-D-Glucose; tissue liver; rate law Michaelis-Menten; recombinant; pH 6.5, 37 °C; concentration(Naringenin 7-O-beta-D-glucoside) 0.0005 M, kcat/Km(Naringenin 7-O-beta-D-glucoside) 6000 M^-1 s^-1, Km(Naringenin 7-O-beta-D-glucoside) 0.432 ± 0.033 M, specific enz. activity 1.55e-05 mol s^-1 g^-1, kcat 2.6 ± 0.01 s^-1
Homo sapiens: beta-glucosidase (EC 3.2.1.21), GBA3 (Q9H227). Source: Substrate (aglycone) specificity of human cytosolic beta-glucosidase (PMID 12667141).
  H2O + Naringenin 7-O-beta-D-glucoside => beta-D-Glucose + Naringenin
  Naringenin 7-O-beta-D-glucoside + H2O => beta-D-Glucose + Naringenin
  H2O + Naringenin 7-O-beta-D-glucoside => Naringenin + beta-D-Glucose
  Naringenin 7-O-beta-D-glucoside + H2O => Naringenin + beta-D-Glucose
  values for mutant V168Y, pH 6.5, 37.0 °C: Km(Naringenin 7-O-beta-D-glucoside) 0.00124 M, kcat(Naringenin 7-O-beta-D-glucoside) 0.33 s^-1, kcat/Km(Naringenin 7-O-beta-D-glucoside) 260 M^-1 s^-1
  values for mutant Y308F, pH 6.5, 37.0 °C: Km(Naringenin 7-O-beta-D-glucoside) 0.000453 M, kcat(Naringenin 7-O-beta-D-glucoside) 0.55 s^-1, kcat/Km(Naringenin 7-O-beta-D-glucoside) 1200 M^-1 s^-1
Homo sapiens: beta-glucosidase (EC 3.2.1.21), GBA3 (Q9H227). Source: The crystal structure of human cytosolic beta-glucosidase unravels the substrate aglycone specificity of a family 1 glycoside hydrolase (PMID 17555766).
  H2O + Naringenin 7-O-beta-D-glucoside => beta-D-Glucose + Naringenin; recombinant; pH 6.5, 37 °C; kcat 1.4 ± 0.06 s^-1, specific enz. activity 2e-05 katal g^-1, kcat/Km(Naringenin 7-O-beta-D-glucoside) 6700 M^-1 s^-1, Km(Naringenin 7-O-beta-D-glucoside) 0.00021 ± 1.8e-05 M, concentration(Naringenin 7-O-beta-D-glucoside) 1e-05 to 0.0005 M
  Naringenin 7-O-beta-D-glucoside + H2O => beta-D-Glucose + Naringenin
  H2O + Naringenin 7-O-beta-D-glucoside => beta-D-Glucose + Naringenin
  H2O + Naringenin 7-O-beta-D-glucoside => Naringenin + beta-D-Glucose